# FHY3 regulon

Organism: Arabidopsis thaliana
Source: PlantRegMap

Targets (1):
- ELF4 (AT2G40080), EARLY FLOWERING-like protein (DUF1313): FunTFBS, literature, motif, motif_CE, motif_DGF (seedling)

Regulator gene: AT3G22170, far-red elongated hypocotyls 3
